EC 2.7.7.42: [glutamine synthetase] adenylyltransferase (BRENDA) (part 1 of 2)
Reaction: ATP + [glutamine synthetase]-L-tyrosine = diphosphate + [glutamine synthetase]-O4-(5'-adenylyl)-L-tyrosine
Class: Transferases > Transferring phosphorus-containing groups > Nucleotidyltransferases
Synonyms: adenosine triphosphate:glutamine synthetase adenylyltransferase, adenylyltransferase, adenylyltransferase, glutamine synthetase, ATASE, ATP:glutamine synthetase adenylyltransferase, ATP:[L-glutamate:ammonia ligase (ADP-forming)] adenylyl transferase, GlnE, glutamine synthetase adenylyl transferase, glutamine synthetase adenylyltransferase, glutamine synthetase ATase, glutamine-synthetase adenylyltransferase, GS ATase, [glutamate-ammonia-ligase] adenylyltransferase

Ebner, E.; Wolf, D.; Gancedo, C.; Elsässer, S.; Holzer, H. ATP: glutamine synthetase adenylyltransferase from Escherichia coli B. Purification and properties (1970), Eur. J. Biochem., 14, 535-544.
Organisms: Escherichia coli, Escherichia coli B / ATCC 11303
Protein: B [Escherichia coli, Escherichia coli B / ATCC 11303]
Natural substrates and products: ATP + [L-glutamate:ammonia ligase (ADP-forming)] <=> diphosphate + [L-glutamate:ammonia ligase (ADP-forming)] -(AMP) [Escherichia coli, Escherichia coli B / ATCC 11303]
Substrates and products: ATP + [L-glutamate:ammonia ligase (ADP-forming)] <=> diphosphate + [L-glutamate:ammonia ligase (ADP-forming)]-(AMP) (ADP, AMP, cAMP, UTP, CTP, ITP, NAD+ cannot replace ATP) [Escherichia coli, Escherichia coli B / ATCC 11303]
Cofactors: ATP (absolutely required) [Escherichia coli]; ATP (inhibitory at higher comcentrations) [Escherichia coli]
Metals and ions: Mg2+ (Mg2+ or Mn2+ required) [Escherichia coli]; Mg2+ (half-maximal activity at: 14 mM) [Escherichia coli]; Mn2+ (Mn2+ or Mg2+ required) [Escherichia coli]; Mn2+ (half-maximal activity at 1.4 mM) [Escherichia coli]; Ca2+, Zn2+ and Cu2+ at 10 mM are ineffective [Escherichia coli]
Activators (+): L-glutamine (highly activating) [Escherichia coli]; L-glutamine (activator of adenylylation) [Escherichia coli]
Inhibitors (-): 4-Methyl-L-glutamate [Escherichia coli]; 6-diazo-5-oxonorleucine [Escherichia coli]; ADP [Escherichia coli]; ATP (inhibitory above 1 mM in presence of glutamine, not related to Mg2+ concentration) [Escherichia coli]; CTP [Escherichia coli]; D-glutamine [Escherichia coli]; diphosphate [Escherichia coli]; DL-2-aminobutyric acid [Escherichia coli]; glutamate (L- and D-isomer) [Escherichia coli]; ITP [Escherichia coli]; L-methionine [Escherichia coli]; L-tryptophan [Escherichia coli]; phosphate [Escherichia coli]; S-(2-Hydroxyethyl)-L-cysteine [Escherichia coli]; sulfate [Escherichia coli]; UTP [Escherichia coli]
KM: 0.005 mM for [L-glutamate:ammonia ligase (ADP-forming)] (pH 7.6, 30°C) [Escherichia coli]; 0.15 mM for ATP (pH 7.6, 30°C, in presence of glutamine) [Escherichia coli]; 0.95 mM for ATP (pH 7.6, 30°C, in absence of glutamine) [Escherichia coli]
Molecular weight: 145000 Da (gel filtration) [Escherichia coli]
pH optimum: 7.6 [Escherichia coli]
pH range: 5.5-9.8 (pH 5.5: about 50% of activity maximum, pH 9.8: about 35% of activity maximum) [Escherichia coli]
Temperature optimum: 30 °C (assay at) [Escherichia coli]
Temperature range: 5-32 °C [Escherichia coli]
pH stability: 3 (4°C, 12 h, loss of 70% of initial activity) [Escherichia coli]; 4-9 (4°C, 12 h, no loss of activity) [Escherichia coli]; 9.5 (4°C, 12 h, loss of 50% of initial activity) [Escherichia coli]
Stability: bovine serum albumin, above 1 mg/ml, prevents inactivation at 4°C and 25°C and aggregation [Escherichia coli]; Mg2+, 20 mM protects to some extent against heat inactivation [Escherichia coli]; no stabilization by ATP, CTP, Mn2+, glutamine, cysteine or mercaptoethanol each at 20 mM, 2 mM DTT, 20% glycerol, sucrose, polyethyleneglycol or urea at 1 M [Escherichia coli]
Purification: 300fold to homogeneity [Escherichia coli]

Wolf, D.; Ebner, E.; Hinze, H. Inactivation, stabilization and some properties of ATP: glutamine synthetase adenylyltransferase from Escherichia coli B (1972), Eur. J. Biochem., 25, 239-244.
Organisms: Escherichia coli, Escherichia coli B / ATCC 11303
Protein: B [Escherichia coli, Escherichia coli B / ATCC 11303]
Natural substrates and products: ATP + [L-glutamate:ammonia ligase (ADP-forming)] <=> diphosphate + [L-glutamate:ammonia ligase (ADP-forming)] -(AMP) [Escherichia coli, Escherichia coli B / ATCC 11303]
Substrates and products: ATP + [L-glutamate:ammonia ligase (ADP-forming)] <=> diphosphate + [L-glutamate:ammonia ligase (ADP-forming)]-(AMP) [Escherichia coli, Escherichia coli B / ATCC 11303]
Cofactors: ATP [Escherichia coli]
Inhibitors (-): inactivation scheme [Escherichia coli]
Molecular weight: 115000 Da (ultracentrifugation) [Escherichia coli]
pI: 4.2 (isoelectric focusing) [Escherichia coli]
Stability: bovine serum albumin, above 1 mg/ml, prevents inactivation at 4°C and 25°C and aggregation [Escherichia coli]
Storage: 4°C, enzyme solution of 3 mg/ml, loss of 50% activity within 30 days, the activity declines faster with more diluted enzyme solutions [Escherichia coli]

Wolf, D.H.; Ebner, E. Studies on the reaction mechanism of adenosine triphosphate: glutamine synthetase adenylyltransferase from Escherichia coli B. Conformational changes elicited by effectors and substrates: reactivity of sulfhydryl groups (1972), J. Biol. Chem., 247, 4208-4212.
Organisms: Escherichia coli
Natural substrates and products: ATP + [L-glutamate:ammonia ligase (ADP-forming)] <=> diphosphate + [L-glutamate:ammonia ligase (ADP-forming)] -(AMP) (inactivation of [L-glutamate:ammonia ligase (ADP-forming)] by attachment of the adenylyl moiety of ATP)
Substrates and products: ATP + [L-glutamate:ammonia ligase (ADP-forming)] <=> diphosphate + [L-glutamate:ammonia ligase (ADP-forming)]-(AMP)
Cofactors: ATP (inhibitory at higher comcentrations)
Metals and ions: Mg2+ (stimulates)
Activators (+): L-glutamine (establishes feed-back control by stimulating the adenylylation and inactivation of the [L-glutamate:ammonia ligase (ADP-forming)])
Inhibitors (-): 2-oxoglutarate (slight activation at 20 mM); 3-phosphoglycerate (66% inhibition at 20 mM); ATP (74% inhibition at 20 mM); diphosphate (28% inhibition at 2 mM); UTP (48% inhibition at 10 mM)

Wohlhueter, R.M.; Ebner, E.; Wolf, D.H. Studies on the reaction mechanism of adenosine triphosphate: glutamine synthetase adenylyltransferase from Escherichia coli B. Evidence for an ordered mechanism (1972), J. Biol. Chem., 247, 4213-4218.
Organisms: Escherichia coli, Escherichia coli B / ATCC 11303
Protein: B [Escherichia coli, Escherichia coli B / ATCC 11303]
Reaction and mechanism: ATP + [glutamine synthetase]-L-tyrosine = diphosphate + [glutamine synthetase]-O4-(5'-adenylyl)-L-tyrosine (mechanism) [Escherichia coli]
Natural substrates and products: ATP + [L-glutamate:ammonia ligase (ADP-forming)] <=> diphosphate + [L-glutamate:ammonia ligase (ADP-forming)] -(AMP) (inactivation of [L-glutamate:ammonia ligase (ADP-forming)] by attachment of the adenylyl moiety of ATP) [Escherichia coli, Escherichia coli B / ATCC 11303]
Substrates and products: ATP + [glutamine synthetase]-L-tyrosine -> diphosphate + [glutamine synthetase]-O4-(5'-adenylyl)-L-tyrosine [Escherichia coli, Escherichia coli B / ATCC 11303]; ATP + [L-glutamate:ammonia ligase (ADP-forming)] <=> diphosphate + [L-glutamate:ammonia ligase (ADP-forming)]-(AMP) [Escherichia coli, Escherichia coli B / ATCC 11303]; enzyme also catalyzes a phosphate exchange between ATP and diphosphate, which is also stimulated by glutamine [Escherichia coli, Escherichia coli B / ATCC 11303]
Cofactors: ATP [Escherichia coli]
Metals and ions: Mg2+ (required) [Escherichia coli]
KM: 1.1 mM for [L-glutamate:ammonia ligase (ADP-forming)] (pH 7.5, 22°C) [Escherichia coli]; 3.9 mM for ATP (pH 7.5, 22°C) [Escherichia coli]; 3.9 mM for ATP (ATP in form of MgATP2-) [Escherichia coli]

Rhee, S.G.; Park, R.; Wittenberger, M. New enzymic assays for glutamine synthetase adenylytransferase and its regulatory protein PIIA (1978), Anal. Biochem., 88, 174-185.
Organisms: Escherichia coli, Pseudomonas putida, Salmonella enterica subsp. enterica serovar Typhimurium
Protein: W [Escherichia coli]
Natural substrates and products: ATP + [L-glutamate:ammonia ligase (ADP-forming)] <=> diphosphate + [L-glutamate:ammonia ligase (ADP-forming)] -(AMP) [Salmonella enterica subsp. enterica serovar Typhimurium, Escherichia coli, Pseudomonas putida]
Substrates and products: ATP + [L-glutamate:ammonia ligase (ADP-forming)] <=> diphosphate + [L-glutamate:ammonia ligase (ADP-forming)]-(AMP) [Salmonella enterica subsp. enterica serovar Typhimurium, Escherichia coli, Pseudomonas putida]
Cofactors: ATP [Salmonella enterica subsp. enterica serovar Typhimurium, Escherichia coli, Pseudomonas putida]
Metals and ions: Mg2+ (activates) [Salmonella enterica subsp. enterica serovar Typhimurium, Escherichia coli, Pseudomonas putida]; Mn2+ (activates, in presence of PIIA) [Salmonella enterica subsp. enterica serovar Typhimurium, Escherichia coli, Pseudomonas putida]
Activators (+): L-glutamine (required) [Salmonella enterica subsp. enterica serovar Typhimurium, Escherichia coli, Pseudomonas putida]; PII regulatory protein (PIIA is required) [Salmonella enterica subsp. enterica serovar Typhimurium, Escherichia coli, Pseudomonas putida]; PII regulatory protein (activity is modulated by a regulatory protein PII, which exists in two interconvertible forms, PIIA and PIID, the unmodified form PIIA stimulates the adenylylation of [L-glutamate:ammonia ligase (ADP-forming)] , the uridylated form PIID is required for deadenylylation) [Salmonella enterica subsp. enterica serovar Typhimurium, Escherichia coli, Pseudomonas putida]
Specific activity: assay method [Salmonella enterica subsp. enterica serovar Typhimurium, Escherichia coli, Pseudomonas putida]
pH optimum: 7.5 (about, assay at) [Salmonella enterica subsp. enterica serovar Typhimurium, Escherichia coli, Pseudomonas putida]
Temperature optimum: 26 °C (assay at) [Salmonella enterica subsp. enterica serovar Typhimurium, Escherichia coli, Pseudomonas putida]; 37 °C (assay at) [Escherichia coli]
Purification: partial [Salmonella enterica subsp. enterica serovar Typhimurium, Escherichia coli, Pseudomonas putida]
Names used: ATASE [Salmonella enterica subsp. enterica serovar Typhimurium, Escherichia coli, Pseudomonas putida]

Caban, C.E.; Ginsburg, A. Glutamine synthetase adenylyltransferase from Escherichia coli: purification and physical and chemical properties (1976), Biochemistry, 15, 1569-1580.
Organisms: Escherichia coli
Natural substrates and products: ATP + [L-glutamate:ammonia ligase (ADP-forming)] -> diphosphate + [L-glutamate:ammonia ligase (ADP-forming)] -(AMP)
Substrates and products: ATP + [L-glutamate:ammonia ligase (ADP-forming)] -> diphosphate + [L-glutamate:ammonia ligase (ADP-forming)]-(AMP)
Cofactors: ATP (activator of adenylylation)
Metals and ions: Mg2+ (stimulates); Mg2+ (Mg2+ or Mn2+ required); Mn2+ (stimulates); Mn2+ (Mn2+ or Mg2+ required)
Activators (+): L-glutamine (required); L-glutamine (in presence of saturating amounts of PIIA protein Mg2+-supported activity is activated, Mn2+-supported activity is almost unchanged); L-glutamine (activator of adenylylation); PII regulatory protein (3-5fold stimulation without glutamine, pH-independent in the range of pH 7.2-8.5)
Inhibitors (-): 2-oxoglutarate (inhibition of adenylylation, activation of deadenylylation)
Subunits: monomer (1 * 114000, high speed sedimentation study of the enzyme in 6 M guanidine-HCl)
Molecular weight: 64000 Da (low and high speed sedimentation equilibrium, 115000 MW enzyme form is slowly converted during storage at 4°C to a smaller protein that is active only in adenylylation, not in deadenylylation); 114000 Da (1 * 114000, high speed sedimentation study of the enzyme in 6 M guanidine-HCl)
pH optimum: 8-8.2 (adenylylation)
Temperature optimum: 37 °C (assay at)
pI: 4.98
Stability: considerably less stable in Tris or imidazole buffer than in a magnesium phosphate buffer
Storage: -80°C, purified enzyme, stored after quick freezing with liquid N2, potassium phosphate buffer, 10-100 mM, pH 7.6, 1 mM MgCl2, stable for months at enzyme concentration above 0.1 mg/ml; 0°C-4°C, enzyme concentration above 1 mg/ml, stable for 12 days
Purification: 2200fold to homogeneity

Atkinson, M.R.; Ninfa, A.J. Role of the GlnK signal transduction protein in the regulation of nitrogen assimilation in Escherichia coli (1998), Mol. Microbiol., 29, 431-447.
Organisms: Escherichia coli
Protein: gene glnE
Natural substrates and products: ATP + [L-glutamate:ammonia ligase (ADP-forming)] <=> diphosphate + [L-glutamate:ammonia ligase (ADP-forming)] -(AMP) (enzyme is involved in the regulation of nitrogen assimilation); signal transduction system in nitrogen assimilation of Escherichia coli; enzyme is regulated by glutamine, 2-oxoglutarate and the regulatory enzymes PII and GlnK
Substrates and products: ATP + [L-glutamate:ammonia ligase (ADP-forming)] <=> diphosphate + [L-glutamate:ammonia ligase (ADP-forming)]-(AMP)
Activators (+): PII regulatory protein
Names used: ATASE

Nolden, L.; Farwick, M.; Krไmer, R.; Burkovski, A. Glutamine synthetases of Corynebacterium glutamicum: transcriptional control and regulation of activity (2001), FEBS Lett., 201, 91-98.
Organisms: Corynebacterium glutamicum
Protein: glnE (Q79VE2) (glnE (Q79VE2): strains ATCC 13032 and null mutant LNDELTAglnE; glnE (Q79VE2): gene glnE in one operon with gene glnA2)
Natural substrates and products: ATP + [L-glutamate:ammonia ligase (ADP-forming)] -> diphosphate + [L-glutamate:ammonia ligase (ADP-forming)] -(AMP) (enzyme is responsible for regulation of [L-glutamate:ammonia ligase (ADP-forming)] activity)
Substrates and products: ATP + [L-glutamate:ammonia ligase (ADP-forming)] -> diphosphate + [L-glutamate:ammonia ligase (ADP-forming)]-(AMP)
Variants: construction of null mutant LNDELTAglnE strain with chromosomal deletion of gene glnE, the mutant does not respond to nitrogen level like the wild-type, the mutant shows a higher [L-glutamate:ammonia ligase (ADP-forming)] activity level compared to the wild-type when grown in nitrogen-rich medium due to upregulation of glnA

Xu, Y.; Wen, D.; Brown, C.; Chen, C.J.; Carr, P.D.; Ollis, D.L.; Vasudevan, S.G. Expression, purification and crystallization of the C-terminal domain of Escherichia coli adenylyltransferase (2005), Acta Crystallogr. Sect. F, F61, 663-665.
Organisms: Escherichia coli
Crystal structure: hanging-drop vapour-diffusion method, C-terminal domain, residues 441-945
Cloning: overexpression

Mehta, R.; Pearson, J.T.; Mahajan, S.; Nath, A.; Hickey, M.J.; Sherman, D.R.; Atkins, W.M. Adenylylation and catalytic properties of Mycobacterium tuberculosis glutamine synthetase expressed in Escherichia coli versus Mycobacteria (2004), J. Biol. Chem., 279, 22477-22482.
Organisms: Escherichia coli
Substrates and products: ATP + [L-glutamate:ammonia ligase (ADP-forming)] -> diphosphate + [L-glutamate:ammonia ligase (ADP-forming)]-(AMP) (the site of adenylylation of the Mycobacterium tuberculosis [L-glutamate:ammonia ligase (ADP-forming)] by the Escherichia coli adenylyltransferase is Tyr406. [L-glutamate:ammonia ligase (ADP-forming)] is not adenylylated when obtained directly from Mycobacterium tuberculosis cultures that are not supplemented with glutamine. Upon the addition of glutamine to the cultures, the Mycobacterium tuberculosis enzyme becomes significantly adenylylated (about 30%))
KM: 0.19 mM for ATP (adenylation of Mycobacterium tuberculosis [L-glutamate:ammonia ligase (ADP-forming)] expressed in Escherichia coli); 0.352 mM for ATP (adenylation of Mycobacterium tuberculosis [L-glutamate:ammonia ligase (ADP-forming)])

Xu, Y.; Zhang, R.; Joachimiak, A.; Carr, P.D.; Huber, T.; Vasudevan, S.G.; Ollis, D.L. Structure of the N-terminal domain of Escherichia coli glutamine synthetase adenylyltransferase (2004), Structure, 12, 861-869.
Organisms: Escherichia coli
Crystal structure: N-terminal domain, AT-N440
Names used: glutamine synthetase adenylyltransferase

Jiang, P.; Pioszak, A.A.; Ninfa, A.J. Structure-function analysis of glutamine synthetase adenylyltransferase (ATase, EC 2.7.7.49) of Escherichia coli (2007), Biochemistry, 46, 4117-4132.
Organisms: Escherichia coli, Escherichia coli YMC10
Substrates and products: adenylyl-[glutamine synthase] + phosphate <=> glutamine synthase + ADP (adenylyl-removing reaction) [Escherichia coli, Escherichia coli YMC10]; ATP + [L-glutamate:ammonia ligase (ADP-forming)] -> diphosphate + [L-glutamate:ammonia ligase (ADP-forming)]-(AMP) [Escherichia coli, Escherichia coli YMC10]; glutamine synthase + ATP <=> adenylyl-[glutamine synthase] + diphosphate (adenylyltransferase reaction) [Escherichia coli, Escherichia coli YMC10]
Cofactors: ATP [Escherichia coli]
Metals and ions: Mg2+ [Escherichia coli]; Mg2+ (required) [Escherichia coli]
Activators (+): alpha-ketoglutarate (0.02 mM) [Escherichia coli]; glutamine (activates the adenylyltransferase reaction) [Escherichia coli]; glutamine (binding of PII signal transduction to ATase is stimulated by glutamine) [Escherichia coli]; PII signal transduction protein (activates the adenylyltransferase reaction) [Escherichia coli]; signal transduction protein PII (binding of signal transduction protein PII is stimulated by glutamine) [Escherichia coli]
Inhibitors (-): uridylated PII signal transduction protein (inhibits the adenylyltransferase reaction) [Escherichia coli]
Variants: D173N/D175N (inactivation of the N-terminal nucleotidyltransferase domain by mutation of both highly conserved aspartates, mutated enzyme shows adenylyltransferase activity but lacks adenylyl-removing activity) [Escherichia coli]; D463N/P467A/L469G (clustered point mutations in the central region of ATase, only 30-50% adenylyl-removing and adenylyltransferase activity of wild type enzyme, adenylyl-removing activity is inhibited by signal transduction protein PII and glutamine, adenylyltransferase activity is regulated by glutamine, signal transduction protein PII and signal transduction protein PII-UMP) [Escherichia coli]; D701N/D703N (inactivation of the C-terminal nucleotidyltransferase domain by mutation of both highly conserved aspartates, mutated enzyme shows adenylyl-removing activity but lacks adenylyltransferase activity) [Escherichia coli]; delata456-577 (enzyme missing amino acids 456-577 from the central region of ATase lacks adenylyl-removing activity but retains adenylyltransferase activity, adenylyltransferase activity is inhibited by signal transduction protein PII and signal transduction protein PII-UMP) [Escherichia coli]; L525G/R527A/I528G (clustered point mutations in the central region of ATase, enzyme completely lacks adenylyl-removing activity but retains adenylyltransferase activity, adenylyltransferase activity is strongly enhanced by glutamine) [Escherichia coli]; several truncated versions of ATase are created, indicating that the N-terminal nucleotidyltransferase domain contains the adenylyl-removing active site and the C-terminal nucleotidyltransferase domain contains the adenylyltransferase active site [Escherichia coli]; truncated versions missing the C-terminal nucleotidyltransferase domain lacks both adenylyltransferase and adenylyl-removing activity, suggesting a role of the C-terminal nucleotidyltransferase domain in both activities [Escherichia coli]; truncation analysis shows that the protein contains a glutamine binding site and glutamine enhances the affinity for signal transduction protein PII [Escherichia coli]; truncation analysis shows that the protein contains multiple binding sites for signal transduction protein PII and signal transduction protein PII-UMP [Escherichia coli]; R499A/R501A/D505N/P509A/L511G (clustered point mutations in the central region of ATase, enzyme completely lacks adenylyl-removing activity but retains adenylyltransferase activity, enzyme is inhibited by either signal transduction protein PII or signal transduction protein PII-UMP, adenylyltransferase activity is strongly enhanced by glutamine) [Escherichia coli]; R571A/P573A/L575G (clustered point mutations in the central region of ATase, enzyme shows approx. 12.5% of adenylyl-removing activity of wild-type enzyme, adenylyl-removing activity is inhibited by glutamine and signal transduction protein PII, adenylyltransferase activity is strongly activated by glutamine) [Escherichia coli]
pH optimum: 7.5 (assay at) [Escherichia coli]
Temperature optimum: 30 °C (assay at) [Escherichia coli]
Cloning: cloned in Escherichia coli [Escherichia coli]
Purification: ammonium sulfate fractionation, DE-52 column chromatography, Bio-Gel A0.5M gel filtration, and phenyl Sepharose column chromatography [Escherichia coli]
Names used: ATASE [Escherichia coli]; glutamine synthetase adenylyltransferase [Escherichia coli]

Jiang, P.; Mayo, A.E.; Ninfa, A.J. Escherichia coli glutamine synthetase adenylyltransferase (ATase, EC 2.7.7.49): kinetic characterization of regulation by PII, PII-UMP, glutamine, and alpha-ketoglutarate (2007), Biochemistry, 46, 4133-4146.
Organisms: Escherichia coli
Substrates and products: adenylyl-[glutamine synthase] + phosphate <=> glutamine synthase + ADP (deadenylylation reaction); ATP + glutamine synthetase -> adenylated glutamine synthetase + diphosphate; ATP + [L-glutamate:ammonia ligase (ADP-forming)] -> diphosphate + [L-glutamate:ammonia ligase (ADP-forming)]-(AMP); glutamine synthase + ATP <=> adenylyl-[glutamine synthase] + diphosphate (adenylylation reaction)
Cofactors: ATP
Metals and ions: K+ (adenylyltransferase and adenylyl-removing assay with 10 mM KCl); Mg2+ (adenylyltransferase and adenylyl-removing assay with 10 mM MgCl2)
Activators (+): 2-oxoglutarate (controls the extent of activation or inhibition of the enzyme by PII or PII-UMP. 2-oxoglutarate acts exclusively through its binding to PII and PII-UMP, and does not alter the binding of PII or PII-UMP to the enzyme); alpha-ketoglutarate (1 mM); alpha-ketoglutarate (regulates both adenylyltransferase and adenylyl-removing reaction, acts through its binding to signal transduction protein PII and signal transduction protein PII-UMP does not alter the binding of signal transduction protein PII or signal transduction protein PII-UMP to the enzyme, adenylyltransferase assay with 0.05 mM and adenylyl-removing assay with 1 mM alpha-ketoglutarate); glutamine (activates the adenylyltransferase reaction); glutamine (the adenylyltransferase reaction is activated by glutamine and by the unmodified form of the PII signal transduction protein and is inhibited by the uridylylated form of PII, PII-UMP. PII, PII-UMP, and glutamine shift the enzyme among at least six different enzyme forms, two of which are inactive, one of which exhibits adenylyl-removing activity, and three of which exhibit adenylyltranferase activity. The PII, PII-UMP, and glutamine binding sites are in communication. Glutamine and PII-UMP compete for the enzyme); L-glutamine (adenylyltransferase reaction is activated by glutamine, enzyme contains one site for glutamine, sites of signal transduction protein PII, signal transduction protein PII-UMP and glutamine are in communication, glutamine favours binding of signal transduction protein PII but competes with signal transduction protein PII-UMP for the enzyme); PII signal transduction protein (0.0004 mM, activates the adenylyltransferase reaction); signal transduction protein PII (adenylyltransferase reaction is activated by signal transduction protein PII, binding of signal transduction protein PII is favoured by glutamine and reduced by signal transduction protein PII-UMP, enzyme appears to have two distinct sites for signal transduction protein PII and signal transduction protein PII-UMP); signal transduction protein PII (the adenylyltransferase reaction is activated by glutamine and by the unmodified form of the PII signal transduction protein and is inhibited by the uridylylated form of PII, PII-UMP. PII, PII-UMP, and glutamine shift the enzyme among at least six different enzyme forms, two of which are inactive, one of which exhibits adenylyl-removing activity, and three of which exhibit adenylyltranferase activity. The enzyme appears to contain two distinct sites for PII and PII-UMP. The PII, PII-UMP, and glutamine sites are in communication. The binding of PII is favored by glutamine and its level reduced by PII-UMP, whereas glutamine and PII-UMP compete for the enzyme); signal transduction protein PII-UMP (activates the adenylyl-removing reaction, enzyme appears to have two distinct sites for signal transduction protein PII and signal transduction protein PII-UMP)
Inhibitors (-): 2-oxoglutarate (controls the extent of activation or inhibition of the enzyme by PII or PII-UMP. 2-Oxoglutarate acts exclusively through its binding to PII and PII-UMP, and does not alter the binding of PII or PII-UMP to the enzyme); glutamine (inactivates the adenylyl-removing reaction); signal transduction protein PII (inactivates the adenylyl-removing reaction); signal transduction protein PII-UMP (reaction is inhibited by signal transduction protein PII-UMP); uridylated PII signal transduction protein (inhibits the adenylyltransferase reaction); uridylated signal transduction protein PII (the adenylyltransferase reaction is activated by glutamine and by the unmodified form of the PII signal transduction protein and is inhibited by the uridylylated form of PII, PII-UMP. PII, PII-UMP, and glutamine shift the enzyme among at least six different enzyme forms, two of which are inactive, one of which exhibits adenylyl-removing activity, and three of which exhibit adenylyltranferase activity. The enzyme appears to contain two distinct sites for PII and PII-UMP. The PII, PII-UMP, and glutamine sites are in communication. The binding of PII is favored by glutamine and its level reduced by PII-UMP, whereas glutamine and PII-UMP compete for the enzyme)
Ki: 0.0008 mM for signal transduction protein PII (inhibition of adenylyl-removing activity by signal transduction protein PII, 1 mM alpha-ketoglutarate, 0.0005 mM signal transduction protein PII-UMP, 50 mM glutamine, 0.00005 mM ATase); 0.0012 mM for signal transduction protein PII (inhibition of adenylyl-removing activity by signal transduction protein PII, 1 mM alpha-ketoglutarate, 0.0004 mM signal transduction protein PII-UMP, 50 mM glutamine, 0.00015 mM ATase); 0.004 mM for signal transduction protein PII (inhibition of adenylyl-removing activity by signal transduction protein PII, 1 mM alpha-ketoglutarate, 0.0005 mM signal transduction protein PII-UMP, 0.00005 mM ATase); 0.008 mM for signal transduction protein PII (inhibition of adenylyl-removing activity by signal transduction protein PII, 1 mM alpha-ketoglutarate, 0.0004 mM signal transduction protein PII-UMP, 0.00004 mM ATase); 0.01 mM for signal transduction protein PII (inhibition of adenylyl-removing activity by signal transduction protein PII, 1 mM alpha-ketoglutarate, 0.0001 mM signal transduction protein PII-UMP, 0.0001 mM ATase); 0.08 mM for signal transduction protein PII (inhibition of adenylyl-removing activity by signal transduction protein PII, 1 mM alpha-ketoglutarate, 0.01 mM signal transduction protein PII-UMP, 0.00002 mM ATase); 5 mM for signal transduction protein PII (inhibition of adenylyl-removing activity by signal transduction protein PII, 1 mM alpha-ketoglutarate, 0.0004 mM signal transduction protein PII-UMP, 0.01 mM signal transduction protein PII, 0.0002 mM ATase); 9 mM for signal transduction protein PII (inhibition of adenylyl-removing activity by signal transduction protein PII, 1 mM alpha-ketoglutarate, 0.0005 mM signal transduction protein PII-UMP, 0.001 mM signal transduction protein PII, 0.00005 mM ATase); 23 mM for signal transduction protein PII (inhibition of adenylyl-removing activity by signal transduction protein PII, 1 mM alpha-ketoglutarate, 0.0004 mM signal transduction protein PII-UMP, 0.00005 mM ATase); 90 mM for signal transduction protein PII (inhibition of adenylyl-removing activity by signal transduction protein PII, 1 mM alpha-ketoglutarate, 0.01 mM signal transduction protein PII-UMP, 0.0001 mM ATase)
KM: 0.0009 mM for adenylyl-[glutamine synthase] (adenylyl-removing activity, 0.00002 mM ATase, 1 mM alpha-ketoglutarate, 0.0005 mM signal transduction protein PII-UMP, 1 mM ATP, 5 mM potassium phosphate); 0.0029 mM for glutamine synthase (adenylyltransferase activity, 0.5 mM ATP, 0.05 mM alpha-ketoglutarate, 0.0005 mM signal transduction protein PII, 0.00008 mM ATase); 0.0032 mM for glutamine synthetase (pH 7.5, 30°C); 0.0034 mM for glutamine synthase (adenylyltransferase activity, 0.5 mM ATP, 0.05 mM alpha-ketoglutarate, 0.005 mM signal transduction protein PII, 0.0001 mM ATase); 0.0035 mM for glutamine synthase (adenylyltransferase activity, 0.5 mM ATP, 0.05 mM alpha-ketoglutarate, 0.0005 mM signal transduction protein PII, 0.0001 mM ATase); 0.006 mM for glutamine synthase (adenylyltransferase activity, 3.5 mM ATP, 0.05 mM alpha-ketoglutarate, 0.005 mM signal transduction protein PII, 0.00005 mM ATase); 0.33 mM for potassium phosphate (adenylyl-removing activity, 0.00005 mM ATase, 1 mM alpha-ketoglutarate, 0.0005 mM signal transduction protein PII-UMP, 1 mM ATP, 0.00034 GS-AMP mM); 0.75 mM for ATP (adenylyltransferase activity, 0.0015 mM glutamine synthase, 0.05 mM alpha-ketoglutarate, 0.005 mM signal transduction protein PII, 0.0001 mM ATase); 1.1 mM for ATP (pH 7.5, 30°C); 1.42 mM for ATP (adenylyltransferase activity, 0.015 mM glutamine synthase, 0.05 mM alpha-ketoglutarate, 0.005 mM signal transduction protein PII, 0.0001 mM ATase)
pH optimum: 7.5 (assay at)
Temperature optimum: 30 °C (assay at)
Names used: adenylyltransferase; ATASE; glutamine synthetase adenylyltransferase

Jonsson, A.; Teixeira, P.F.; Nordlund, S. The activity of adenylyltransferase in Rhodospirillum rubrum is only affected by alpha-ketoglutarate and unmodified PII proteins, but not by glutamine, in vitro (2007), FEBS J., 274, 2449-2460.
Organisms: Rhodospirillum rubrum
Natural substrates and products: glutamine synthase + ATP <=> adenylyl-[glutamine synthase] + diphosphate (ATase primarily regulated by alpha-ketoglutarate, glutamine has no effect on neither the adenylylation nor the deadenylylation of glutamine synthetase, PII proteins only stimulate the adenylylation reaction)
Metals and ions: K2HPO4 (deadenylylation assay with 10mM K2HPO4); Mg2+ (adenylylation assay with 10mM Mg2+)
Activators (+): PII proteins (PII proteins only stimulate the adenylylation activity of ATase)
Inhibitors (-): alpha-ketoglutarate (in Rhodospirillum rubrum alpha-ketoglutarate inhibits the adenylylation activity of ATase)
Variants: sequences for the active sites for adenylylation and deadenylylation as in Escherichia coli are also present in Rhodospirillum rubrum, between amino acids 107-329 and 632-849, respectively, however a Q-linker as in Escherichia coli can not be identified; the C-terminal part of the protein between amino acids 1006-1149 shows high similarity to an Escherichia coli bacterioferritin comigratory protein (BCP)
Molecular weight: 126200 Da (estimated from gene sequence)
pH optimum: 7.6 (assay at)
Cloning: cloned in Escherichia coli
Purification: ATase is cloned into the pET101/D-TOPO plasmid, containing ATase fused to a C-terminal V5 epitope followed by six histidines, His-tagged proteins are applied to HisTrap HP 1ml column
Names used: adenylyltransferase; ATASE